ModelSEED biochemistry: compounds

7-Hydroxy-6-methylhepta-3,5-dienal (cpd17994): formula C8H12O2, charge 0; SMILES C/C(=C\C=C\CC=O)CO; InChIKey ARBHCEGTLUXZRX-YNRRLODASA-N; synonyms (3E,5E)-7-hydroxy-6-methylhepta-3,5-dienal; KEGG C18011; MetaCyc CPD-10731; ChEBI 51922; reaction: O2 + 8'-apo-beta-Carotenol => 14'-apo-beta-Carotenal + 7-Hydroxy-6-methylhepta-3,5-dienal (rxn14139)
Menth-8-en-2-ol (cpd18000): formula C10H18O, charge 0; SMILES C=C(C)C1CCC(C)C(O)C1; InChIKey KRCZYMFUWVJCLI-UHFFFAOYSA-N; synonyms 1,6-Dihydrocarveol; 2-Methyl-5-(1-methylethenyl)cyclohexanol; 2-methyl-5-(prop-1-en-2-yl)cyclohexanol; 2-methyl-5-isopropenylcyclohexanol; 5-isopropenyl-2-methylcyclohexanol; 6-Methyl-3-isopropenylcyclohexanol; 8-p-Menthen-2-ol; dihydrocarveol; KEGG C18017; ChEBI 50215; reaction: NAD + Menth-8-en-2-ol <=> NADH + H+ + Menth-8-en-2-one (rxn14267)
dTDP-D-angolosamine (cpd18014): formula C18H30N3O13P2, charge -1; SMILES Cc1cn([C@H]2C[C@H](O)[C@@H](COP(=O)([O-])OP(=O)([O-])O[C@@H]3C[C@@H]([NH+](C)C)[C@H](O)[C@@H](C)O3)O2)c(=O)[nH]c1=O; InChIKey XPIWJCQKSXFPJI-WXUBNNCZSA-M; KEGG C18031; reaction: dTDP-D-angolosamine => dTDP-2,6-dideoxy-D-kanosamine (rxn15870)
dTDP-3-methyl-4-oxo-2,6-dideoxy-D-glucose (cpd18018): formula C17H24N2O14P2, charge -2; SMILES Cc1cn([C@H]2C[C@H](O)[C@@H](COP(=O)([O-])OP(=O)([O-])O[C@@H]3C[C@@](C)(O)C(=O)[C@@H](C)O3)O2)c(=O)[nH]c1=O; InChIKey JOZTVKXGCLUNKC-RMNYBWTPSA-L; synonyms dTDP-(2,6-dideoxy-3-C-methyl-alpha-D-threo-hexopyranos-4-ulos-1-yl) ester; dTDP-(2,6-dideoxy-3-C-methyl-alpha-D-threo-hexopyranos-4-ulos-1-yl)ester; KEGG C18035
Aldosterone hemiacetal (cpd18022): formula C21H28O5, charge 0; SMILES C[C@]12CCC(=O)C=C1CC[C@@H]1[C@@H]2[C@@H]2C[C@]3(C(O)O2)[C@@H](C(=O)CO)CC[C@@H]13; InChIKey QUQBHBRVKLEOEI-UBWIUKTRSA-N; synonyms 11beta,18-Epoxy-18,21-dihydroxypregn-4-ene-3,20-dione; 11beta-18-Epoxy-18,21-dihydroxypregn-4-ene-3,20-dione; KEGG C18039; reaction: Aldosterone <=> Aldosterone hemiacetal (rxn15879)
N-Succinyl-L-citrulline (cpd18031): formula C10H15N3O6, charge -2; SMILES NC(=O)NCCC[C@H](NC(=O)CCC(=O)[O-])C(=O)[O-]; InChIKey ZSZFGMMEPZVGMH-LURJTMIESA-L; synonyms (2S)-5-(carbamoylamino)-2-(3-carboxylatopropanamido)pentanoate; (2S)-5-(carbamoylamino)-2-[(3-carboxylatopropanoyl)amino]pentanoate; N(2)-succinyl-L-citrulline; KEGG C18048; MetaCyc CPD-10483; ChEBI 58862; reaction: Carbamoylphosphate + N2-Succinyl-L-ornithine <=> Phosphate + H+ + N-Succinyl-L-citrulline (rxn14372)
Sophoraflavanone G (cpd18036): formula C25H28O6, charge 0; SMILES C=C(C)[C@H](CC=C(C)C)Cc1c(O)cc(O)c2c1O[C@H](c1ccc(O)cc1O)CC2=O; InChIKey XRYVAQQLDYTHCL-CMJOXMDJSA-N; synonyms (2S)-2-(2,4-dihydroxyphenyl)-5,7-dihydroxy-8-[(2R)-5-methyl-2-(prop-1-en-2-yl)hex-4-en-1-yl]-2,3-dihydro-4H-chromen-4-one; (2S)-5,7,2',4'-tetrahydroxy-8-lavandulylflavanone; vexibinol; KEGG C18053; MetaCyc CPD-9441; ChEBI 50209; reaction: DMAPP + Leachianone G => PPi + Sophoraflavanone G (rxn14090)
2-Amino-2-deoxyisochorismate (cpd18037): formula C10H11NO5, charge 0; reaction: L-Glutamate + 2-Amino-2-deoxyisochorismate <=> L-Glutamine + H+ + Chorismate (rxn13982)
N-Acetyl-alpha-D-hexosamine 1-phosphate (cpd18038): formula C8H14NO9P, charge -2; SMILES CC(=O)NC1C(O)C(O)[C@@H](CO)O[C@@H]1OP(=O)([O-])[O-]; InChIKey FZLJPEPAYPUMMR-YVKWHVBHSA-L; KEGG C18055; ChEBI 138007; reaction: ATP + N-Acetyl-D-hexosamine <=> ADP + H+ + N-Acetyl-alpha-D-hexosamine 1-phosphate (rxn14093)
183C91 (cpd18039): formula C15H20N3O2, charge 1; SMILES C[NH2+]CCc1c[nH]c2ccc(C[C@@H]3COC(=O)N3)cc12; InChIKey QGGCHSMZXKNGCK-GFCCVEGCSA-O; synonyms N-Desmethylzolmitriptan; KEGG C18056
1D-myo-Inositol 5-diphosphate pentakisphosphate (cpd18040): formula C6H19O27P7, charge 0; BiGG ppmi12346p; reaction: ATP + 1D-myo-Inositol 5-diphosphate pentakisphosphate <=> ADP + 1D-myo-Inositol bisdiphosphate tetrakisphosphate (rxn14185)
1D-myo-Inositol bisdiphosphate tetrakisphosphate (cpd18041): KEGG C18058; reaction: ATP + 1D-myo-Inositol 5-diphosphate pentakisphosphate <=> ADP + 1D-myo-Inositol bisdiphosphate tetrakisphosphate (rxn14185)
N-Acetyl-alpha-D-galactosamine 1-phosphate (cpd18043): formula C8H16NO9P, charge 0; BiGG acgal1p; reaction: ATP + H+ + N-Acetyl-D-chondrosamine <=> ADP + N-Acetyl-alpha-D-galactosamine 1-phosphate (rxn14056)
N-Acyl-L-homoserine (cpd18044): formula C5H7NO4R, charge -1; SMILES *C(=O)N[C@@H](CCO)C(=O)[O-]; KEGG C18061; reaction: H2O + N-Acyl-L-homoserine lactone <=> H+ + N-Acyl-L-homoserine (rxn14399)
N1,N5-Tri-di(hydroxyferuloyl)-N10-sinapoyl-spermidine (cpd18055): formula C38H45N3O12, charge 0; SMILES COc1cc(/C=C/C(=O)NCCCN(CCCCNC(=O)/C=C/c2cc(OC)c(O)c(OC)c2)C(=O)/C=C/c2cc(O)c(O)c(OC)c2)cc(O)c1O; InChIKey BIYOYDFZENIVGB-FOXWYSRTSA-N; KEGG C18073; reaction: S-Adenosyl-L-methionine + N1,N5,N10-Tri-(hydroxyferuloyl)-spermidine <=> S-Adenosyl-homocysteine + H+ + N1,N5-Tri-di(hydroxyferuloyl)-N10-sinapoyl-spermidine (rxn15891)
5'-Phosphoguanylyl(3'->5')guanosine (cpd18057): formula C20H23N10O15P2, charge -3; SMILES Nc1nc2c(ncn2[C@@H]2O[C@H](COP(=O)([O-])O[C@H]3[C@@H](O)[C@H](n4cnc5c(=O)[nH]c(N)nc54)O[C@@H]3COP(=O)([O-])[O-])[C@@H](O)[C@H]2O)c(=O)[nH]1; InChIKey ZEHOHLFQOXAZHX-MHARETSRSA-K; synonyms 5'pGpG; l-di-GMP; linear dimeric GMP; KEGG C18076; MetaCyc L-DI-GMP; ChEBI 58754; reaction: H2O + cdiGMP <=> H+ + 5'-Phosphoguanylyl(3'->5')guanosine (rxn14146)
MDCA (cpd18058): formula C10H7O4, charge -1; SMILES O=C([O-])/C=C/c1ccc2c(c1)OCO2; InChIKey QFQYZMGOKIROEC-DUXPYHPUSA-M; synonyms Methylenedioxycinnamic acid; KEGG C18077
Isobergapten (cpd18063): formula C12H8O4, charge 0; SMILES COc1cc2occc2c2oc(=O)ccc12; InChIKey AJSPSRWWZBBIOR-UHFFFAOYSA-N; KEGG C18082
Isobergaptol (cpd18065): formula C11H5O4, charge -1; SMILES O=c1ccc2c([O-])cc3occc3c2o1; InChIKey OOWBIFOFDYBTAE-UHFFFAOYSA-M; KEGG C18084
Heratomol (cpd18066): formula C11H6O4, charge 0; SMILES O=c1ccc2cc(O)c3occc3c2o1; InChIKey ZKCVFMVZXPEHMD-UHFFFAOYSA-N; synonyms 6-Hydroxyangelicin; KEGG C18085
2'-Hydroxy-MDCA (cpd18069): formula C9H7O3R, charge 0; SMILES */C=C/c1cc2c(cc1O)OCO2; KEGG C18088
DL-Glyceraldehyde 3-phosphate (cpd19005): formula C3H5O6P, charge -2, mass 170.0; SMILES O=C(CO)COP(=O)([O-])[O-]; InChIKey GNGACRATGGDKBX-UHFFFAOYSA-L; KEGG C00661; MetaCyc CPD0-2032
alpha-Amino-beta-(3-indolyl)-propionic acid (cpd19007): formula C11H12N2O2, charge 0, mass 204.0; SMILES [NH3+]C(Cc1c[nH]c2ccccc12)C(=O)[O-]; InChIKey QIVBCDIJIAJPQS-UHFFFAOYSA-N; KEGG C00806; reaction: DMAPP + alpha-Amino-beta-(3-indolyl)-propionic acid => PPi + Dimethylallyltryptophan (rxn39371)
Hydrogen cyanide (cpd19012): formula CHN, charge 0, mass 27.0; SMILES C#N; InChIKey LELOWRISYMNNSU-UHFFFAOYSA-N; synonyms Blausaeure; CN-; Cyanide; Cyanide ion; Cyano; Cyanwasserstoff; HCN; Prussiate; KEGG C00177, C01326; MetaCyc CPD-13584, CPD-24511, HCN; ChEBI 18407; BiGG cyan; obsolete
NH4+ (cpd19013): formula H4N, charge 1, mass 17.0; SMILES [NH4+]; InChIKey QGZKDVFQNNGYKY-UHFFFAOYSA-O; synonyms Ammonia; Ammonia ion; Ammonium; Ammonium(1+); NH3; NH4(+); NH4plus; [NH4](+); KEGG C00014, C01342; MetaCyc AMMONIA, AMMONIUM; ChEBI 28938; BiGG nh3, nh4; obsolete
D-Galactose 1-phosphate (cpd19025): formula C6H11O9P, charge -2, mass 260.0; SMILES O=P([O-])([O-])OC1O[C@H](CO)[C@H](O)[C@H](O)[C@H]1O; InChIKey HXXFSFRBOHSIMQ-SVZMEOIVSA-L; synonyms D-galactopyranose 1-phosphate; KEGG C03384; MetaCyc D-galactose-1-phosphate
N-Phosphohypotaurocyamine (cpd19027): formula C3H8N3O5PS, charge -2, mass 231.0; SMILES [NH2+]=C(NCCS(=O)[O-])NP(=O)([O-])[O-]; InChIKey ZGZSALVJNJADDS-UHFFFAOYSA-L; synonyms 2-{[iminio(phosphonatoamino)methyl]amino}ethanesulfinate; N(omega)-Phosphohypotaurocyamine; N(omega)-phosphohypotaurocyamine; Nomega-phosphohypotaurocyamine; KEGG C03624; MetaCyc CPD-12602; ChEBI 58652; reaction: ATP + Hypotaurocyamine <=> ADP + H+ + N-Phosphohypotaurocyamine (rxn39436)
1-(5'-Phosphoribosyl)-5-amino-4-(N-succinocarboxamide)-imidazole (cpd19032): formula C13H15N4O12P, charge -4, mass 454.0; SMILES Nc1c(C(=O)N[C@@H](CC(=O)[O-])C(=O)[O-])ncn1[C@@H]1O[C@H](COP(=O)([O-])[O-])[C@@H](O)[C@H]1O; InChIKey NAQGHJTUZRHGAC-ZZZDFHIKSA-J; synonyms (2S)-2-[5-amino-1-(5-O-phosphonato-beta-D-ribosyl)imidazole-4-carboxamido]succinate; (2S)-2-[5-amino-1-(5-phospho-beta-D-ribosyl)imidazole-4-carboxamido]succinate; (S)-2-[5-amino-1-(5-phospho-D-ribosyl)imidazole-4-carboxamido]succinate; (S)-2-[5-Amino-1-(5-phospho-D-ribosyl)imidazole-4- carboxamido]succinate; (S)-2-[5-Amino-1-(5-phospho-D-ribosyl)imidazole-4-carboxamido]succinate; 1-(5'-Phosphoribosyl)-4-(N-succinocarboxamide)-5-aminoimidazole; 1-(5'-phosphoribosyl)-4-(N-succino-carboxamide)-5-aminoimidazole; 1-(5-Phosphoribosyl)-4-(N-succinocarboxamide)-5-aminoimidazole; KEGG C04823; MetaCyc P-RIBOSYL-4-SUCCCARB-AMINOIMIDAZOLE; ChEBI 58443; BiGG 25aics; obsolete
Benzylformate (cpd19037): formula C8H8O2, charge 0, mass 136.0; SMILES O=COCc1ccccc1; InChIKey UYWQUFXKFGHYNT-UHFFFAOYSA-N; synonyms benzyl formate; benzyl methanoate; phenylmethyl formate; KEGG C05613; MetaCyc CPD-103
Maltose 6-phosphate (cpd19038): KEGG C05737
(S)-2-Aceto-2-hydroxybutanoate (cpd19045): formula C6H9O4, charge -1, mass 146.0; SMILES CCC(O)(C(C)=O)C(=O)[O-]; InChIKey VUQLHQFKACOHNZ-LURJTMIESA-M; synonyms (2S)-2-ethyl-2-hydroxy-3-oxobutanoate; (S)-2-aceto-2-hydroxy-butyrate; (S)-2-hydroxy-2-ethyl-3-oxobutanoate; (S)-2-Hydroxy-2-ethyl-3-oxobutanoate; (S)-2-acetyl-2-hydroxybutyrate; (S)-2-ethyl-2-hydroxy-3-oxobutanoate; 2-Aceto-2-hydroxybutanoate; 2-aceto-2-hydroxy-butanoate; KEGG C00659, C06006; MetaCyc 2-ACETO-2-HYDROXY-BUTYRATE; ChEBI 49256; BiGG 2ahbut; obsolete
(R)-2,3-Dihydroxy-3-methylpentanoate (cpd19046): formula C6H11O4, charge -1, mass 148.0; SMILES CCC(C)(O)[C@@H](O)C(=O)[O-]; InChIKey PDGXJDXVGMHUIR-UJURSFKZSA-M; synonyms (2R,3R)-2,3-Dihydroxy-3-methylpentanoate; (2R,3R)-2,3-dihydroxy-3-methylpentanoate; (2R,3R)-2,3-dihydroxy-3-methylvalerate; (R)-2,3-dihydroxy-3-methylvalerate; (R)-2,3-Dihydroxy-3-methylvalerate; 2,3-Dihydroxy-3-methylpentanoate; 2,3-Dihydroxy-3-methylvalerate; 2,3-dihydroxy-3-methylpentanoate; KEGG C04104, C06007; MetaCyc 1-KETO-2-METHYLVALERATE; ChEBI 49258; BiGG 23dhmp; obsolete
Limonene (cpd19048): formula C10H16, charge 0, mass 136.0; SMILES C=C(C)C1CC=C(C)CC1; InChIKey XMGQYMWWDOXHJM-UHFFFAOYSA-N; synonyms (+-)-(RS)-limonene; (+/-)-limonene; 1,8-p-menthadiene; 1-methyl-4-(1-methylethenyl)cyclohexene; 1-methyl-4-(prop-1-en-2-yl)cyclohex-1-ene; 4-isopropenyl-1-methylcyclohexene; Cajeputene; Dipentene; KEGG C06078; ChEBI 15384; reaction: Geranyldiphosphate => PPi + Limonene (rxn56567)
L-Inositol (cpd19049): synonyms (-)-Inositol; KEGG C06151
(-)-Comphene (cpd19050): formula C10H16, charge 0, mass 136.0; SMILES C=C1[C@@H]2CC[C@@H](C2)C1(C)C; InChIKey CRPUJAZIXJMDBK-BDAKNGLRSA-N; synonyms (-)-(1S,4R)-camphene; (-)-Camphene; (-)-camphene; (1S)-2,2-dimethyl-3-methylenebicyclo(2.2.1)heptane; (1S,4R)-2,2-dimethyl-3-methylenebicyclo[2.2.1]heptane; (1S,4R)-2,2-dimethyl-3-methylidenebicyclo[2.2.1]heptane; (1S,4R)-camphene; l-camphene; KEGG C06305; MetaCyc CPD-4921; ChEBI 89; reaction: Geranyldiphosphate <=> PPi + (-)-Comphene (rxn16818)
Betamethasone (cpd19052): formula C22H29FO5, charge 0, mass 392.0; SMILES C[C@H]1C[C@H]2[C@@H]3CC=C4CC(=O)C=C[C@]4(C)[C@@]3(F)[C@@H](O)C[C@]2(C)[C@@]1(O)C(=O)CO; InChIKey GJFCONYVAUNLKB-DVTGEIKXSA-N; KEGG C06848
Busulfan (cpd19053): formula C6H14O6S2, charge 0, mass 246.0; SMILES CS(=O)(=O)OCCCCOS(C)(=O)=O; InChIKey COVZYZSDYWQREU-UHFFFAOYSA-N; KEGG C06862
Carmustine (cpd19054): formula C5H9Cl2N3O2, charge 0, mass 213.0; SMILES O=NN(CCCl)C(=O)NCCCl; InChIKey DLGOEMSEDOSKAD-UHFFFAOYSA-N; synonyms BCNU; Bischloroethyl nitrosourea; KEGG C06873
D-2,3-Diketo 4-deoxy-epi-inositol (cpd19055): formula C6H8O5, charge 0, mass 160.0; SMILES O=C1C(O)=C[C@@H](O)[C@H](O)[C@H]1O; InChIKey YHPMNQOQULEBNK-CJPQEGFPSA-N; synonyms DKDI; KEGG C06891; reaction: 2-Inosose => H2O + D-2,3-Diketo 4-deoxy-epi-inositol (rxn15544)
Chlorambucil (cpd19056): formula C14H18Cl2NO2, charge -1, mass 303.0; SMILES O=C([O-])CCCc1ccc(N(CCCl)CCCl)cc1; InChIKey JCKYGMPEJWAADB-UHFFFAOYSA-M; KEGG C06900